ARACHIDONIC ACID METABOLISM in Cricetulus griseus
Subsystem of iCHOv1, a genome-scale metabolic model of Cricetulus griseus. It holds 73 reactions and 29 genes.

1. RE1952
   5(S),6(S)-epoxy-15(R)-hydroxyeicosatetraenoate + H2O <-> 15-epi-lipoxin A4  (cytosol)
   Genes: Ephx2 or Ephx4 or Ephx3

2. RE1952
   5(S),6(S)-epoxy-15(R)-hydroxyeicosatetraenoate + H2O <-> 15-epi-lipoxin A4  (peroxisome/glyoxysome)
   Genes: Ephx4 or Ephx3

3. RE1954
   15-oxo-lipoxin A4 + H+ + NADPH <-> 13,14-dihydro-15-oxo-lipoxin A4 + NADP+  (cytosol)

4. RE1956
   5(S),6(S)-epoxy-15(R)-hydroxyeicosatetraenoate + H2O <-> 15-epi-lipoxin B4  (cytosol)
   Genes: Ephx2 or Ephx4 or Ephx3

5. RE1956
   5(S),6(S)-epoxy-15(R)-hydroxyeicosatetraenoate + H2O <-> 15-epi-lipoxin B4  (peroxisome/glyoxysome)
   Genes: Ephx4 or Ephx3

6. RE2048
   15(R)-Hydroxy-(5Z,8Z,11Z,13E)-eicosatetraenoate + O2 -> 5(S),6(S)-epoxy-15(R)-hydroxyeicosatetraenoate + H2O  (nucleus)

7. RE2048
   15(R)-Hydroxy-(5Z,8Z,11Z,13E)-eicosatetraenoate + O2 -> 5(S),6(S)-epoxy-15(R)-hydroxyeicosatetraenoate + H2O  (endoplasmic reticulum)

8. RE1952
   5(S),6(S)-epoxy-15(R)-hydroxyeicosatetraenoate + H2O <-> 15-epi-lipoxin A4  (endoplasmic reticulum)
   Genes: LOC100758590

9. RE1956
   5(S),6(S)-epoxy-15(R)-hydroxyeicosatetraenoate + H2O <-> 15-epi-lipoxin B4  (endoplasmic reticulum)
   Genes: LOC100758590

10. RE2563
   2-Arachidonoylglycerol + H2O <-> Arachidonic acid + Glycerol + H+  (cytosol)

11. Unspecific Monooxygenase
   Arachidonic acid + FADH2 + O2 -> 5,6-EET + FAD + H2O  (cytosol)

12. Unspecific Monooxygenase
   Arachidonic acid + FADH2 + O2 -> 11,12-EET + FAD + H2O  (cytosol)

13. Unspecific Monooxygenase
   Arachidonic acid + FADH2 + O2 -> 8,9-EET + FAD + H2O  (cytosol)

14. Unspecific Monooxygenase
   Arachidonic acid + FADH2 + O2 -> 14,15-EET + FAD + H2O  (cytosol)

15. Arachidonate 5-Lipoxygenase
   15-Hydroperoxyeicosatetraenoic acid + O2 -> 5(S),6(S)-epoxy-15(S)-hydroxy-7E,9E,11Z,13E-eicosatetraenoic acid anion; 5(S),6(S)-epoxy-15(S)-HETE + Hydrogen peroxide  (cytosol)

16. Microsomal Epoxide Hydrolase
   5(S),6(S)-epoxy-15(S)-hydroxy-7E,9E,11Z,13E-eicosatetraenoic acid anion; 5(S),6(S)-epoxy-15(S)-HETE + H2O <-> Lipoxin B4(1-)  (cytosol)
   Genes: Ephx2 or Ephx4 or Ephx3

17. Microsomal Epoxide Hydrolase
   5(S),6(S)-epoxy-15(S)-hydroxy-7E,9E,11Z,13E-eicosatetraenoic acid anion; 5(S),6(S)-epoxy-15(S)-HETE + H2O <-> Lipoxin A4(1-)  (cytosol)
   Genes: Ephx2 or Ephx4 or Ephx3

18. RE3033
   15-Hydroperoxyeicosatetraenoic acid + O2 -> 5(S),6(S)-epoxy-15(S)-hydroxy-7E,9E,11Z,13E-eicosatetraenoic acid anion; 5(S),6(S)-epoxy-15(S)-HETE + Hydrogen peroxide  (nucleus)
   Genes: Alox5

19. RE3038
   5(S),6(S)-epoxy-15(S)-hydroxy-7E,9E,11Z,13E-eicosatetraenoic acid anion; 5(S),6(S)-epoxy-15(S)-HETE + H2O <-> Lipoxin B4(1-)  (nucleus)

20. RE3033
   15-Hydroperoxyeicosatetraenoic acid + O2 -> 5(S),6(S)-epoxy-15(S)-hydroxy-7E,9E,11Z,13E-eicosatetraenoic acid anion; 5(S),6(S)-epoxy-15(S)-HETE + Hydrogen peroxide  (endoplasmic reticulum)

21. RE3038
   5(S),6(S)-epoxy-15(S)-hydroxy-7E,9E,11Z,13E-eicosatetraenoic acid anion; 5(S),6(S)-epoxy-15(S)-HETE + H2O <-> Lipoxin B4(1-)  (endoplasmic reticulum)
   Genes: LOC100758590

22. RE3040
   5(S),6(S)-epoxy-15(S)-hydroxy-7E,9E,11Z,13E-eicosatetraenoic acid anion; 5(S),6(S)-epoxy-15(S)-HETE + H2O <-> Lipoxin A4(1-)  (endoplasmic reticulum)
   Genes: LOC100758590

23. Arachidonate 12-Lipoxygenase
   15-Hydroperoxyeicosatetraenoic acid <-> 14,15-DiHETE  (cytosol)

24. Arachidonate 5-Lipoxygenase
   2 14,15-DiHETE + O2 -> 2 Lipoxin B4(1-)  (cytosol)

25. RE3036
   15-Hydroperoxyeicosatetraenoic acid <-> 14,15-DiHETE  (nucleus)

26. RE3044
   2 14,15-DiHETE + O2 -> 2 Lipoxin B4(1-)  (nucleus)

27. RE3038
   5(S),6(S)-epoxy-15(S)-hydroxy-7E,9E,11Z,13E-eicosatetraenoic acid anion; 5(S),6(S)-epoxy-15(S)-HETE + H2O <-> Lipoxin B4(1-)  (peroxisome/glyoxysome)
   Genes: Ephx4 or Ephx3

28. RE3040
   5(S),6(S)-epoxy-15(S)-hydroxy-7E,9E,11Z,13E-eicosatetraenoic acid anion; 5(S),6(S)-epoxy-15(S)-HETE + H2O <-> Lipoxin A4(1-)  (peroxisome/glyoxysome)
   Genes: Ephx4 or Ephx3

29. Arachidonate 5-Lipoxygenase
   H+ + Leukotriene A4 cytosol + NADPH + O2 -> 5(S),6(S)-epoxy-15(S)-hydroxy-7E,9E,11Z,13E-eicosatetraenoic acid anion; 5(S),6(S)-epoxy-15(S)-HETE + H2O + NADP+  (cytosol)

30. RE3041
   H+ + Leukotriene A4 cytosol + NADPH + O2 -> 5(S),6(S)-epoxy-15(S)-hydroxy-7E,9E,11Z,13E-eicosatetraenoic acid anion; 5(S),6(S)-epoxy-15(S)-HETE + H2O + NADP+  (nucleus)

31. RE3289
   Arachidonic acid + FADH2 + O2 -> 14,15-EET + FAD + H2O  (endoplasmic reticulum)
   Genes: (LOC100755851 or LOC100754177 or LOC100764768 or LOC100759241 or LOC100751269 or LOC100765441 or LOC100762876 or LOC100764471 or LOC100765057) and Por

32. RE3286
   Arachidonic acid + FADH2 + O2 -> 5,6-EET + FAD + H2O  (endoplasmic reticulum)
   Genes: (LOC100755851 or LOC100764768 or LOC100764471 or LOC100759241 or LOC100765057) and Por

33. RE3287
   Arachidonic acid + FADH2 + O2 -> 11,12-EET + FAD + H2O  (endoplasmic reticulum)
   Genes: (LOC100755851 or LOC100754177 or LOC100764768 or LOC100764471 or LOC100765057 or LOC100751269 or LOC100765441 or LOC100762876) and Por

34. RE3288
   Arachidonic acid + FADH2 + O2 -> 8,9-EET + FAD + H2O  (endoplasmic reticulum)
   Genes: (LOC100755851 or LOC100754177 or LOC100764768 or LOC100764471 or LOC100765057 or LOC100751269 or LOC100765441 or LOC100762876) and Por

35. Arachidonate 5-Lipoxygenase
   2 12-hydroxyeicosatetraenoate + O2 -> 2 Leukotriene B4(1-)  (cytosol)

36. RE3514
   H+ + Leukotriene B4(1-) + NADPH + O2 -> 5,12,20-TriHETE + H2O + NADP+  (cytosol)

37. Carbonyl Reductase (NADPH)
   Leukotriene B4(1-) + NADP+ <-> 5-oxo-12(S)-hydroxy-eicosa-6E,8Z,10E,14Z-tetraenoate + H+ + NADPH  (cytosol)
   Genes: Chcr2 or 103163344 or LOC100752270 or Chcr1

38. RE3469
   5-oxo-12(S)-hydroxy-eicosa-6E,8Z,10E,14Z-tetraenoate <-> 5-oxo-6-trans-leukotriene B4  (cytosol)

39. RE3513
   2 12-hydroxyeicosatetraenoate + O2 -> 2 Leukotriene B4(1-)  (nucleus)

40. Arachidonate 5-Lipoxygenase
   2 12-hydroxyeicosatetraenoate + O2 -> 2 Leukotriene B4(1-)  (endoplasmic reticulum)

41. RE3514
   H+ + Leukotriene B4(1-) + NADPH + O2 -> 5,12,20-TriHETE + H2O + NADP+  (endoplasmic reticulum)
   Genes: (LOC100761725 or LOC100774306) and Por

42. RE3518
   (5Z,9E,14Z)-(8xi,11R,12S)-11,12-epoxy-8-hydroxyicosa-5,9,14-trienoate + H+ + NADPH + O2 -> 20-OH-hepoxilin A3 + H2O + NADP+  (endoplasmic reticulum)
   Genes: Aloxe3

43. RE3519, EC 3.3.2.7
   (5Z,9E,14Z)-(8xi,11R,12S)-11,12-epoxy-8-hydroxyicosa-5,9,14-trienoate + H2O <-> (5Z,9E,12S,14Z)-8,11,12-trihydroxyicosa-5,9,14-trienoate  (endoplasmic reticulum)
   Genes: LOC100758590

44. RE3519, EC 3.3.2.7
   (5Z,9E,14Z)-(8xi,11R,12S)-11,12-epoxy-8-hydroxyicosa-5,9,14-trienoate + H2O <-> (5Z,9E,12S,14Z)-8,11,12-trihydroxyicosa-5,9,14-trienoate  (peroxisome/glyoxysome)
   Genes: Ephx2

45. RE3520
   12-Hydroperoxyeicosa-5,8,10,14-tetraenoate <-> (5Z,9E,14Z)-(8xi,11R,12S)-11,12-epoxy-8-hydroxyicosa-5,9,14-trienoate  (cytosol)

46. RE3518
   (5Z,9E,14Z)-(8xi,11R,12S)-11,12-epoxy-8-hydroxyicosa-5,9,14-trienoate + H+ + NADPH + O2 -> 20-OH-hepoxilin A3 + H2O + NADP+  (cytosol)

47. RE3519, EC 3.3.2.7
   (5Z,9E,14Z)-(8xi,11R,12S)-11,12-epoxy-8-hydroxyicosa-5,9,14-trienoate + H2O <-> (5Z,9E,12S,14Z)-8,11,12-trihydroxyicosa-5,9,14-trienoate  (cytosol)
   Genes: Ephx2

48. RE3521
   (5Z,9E,14Z)-(8xi,11R,12S)-11,12-epoxy-8-hydroxyicosa-5,9,14-trienoate + Reduced glutathione <-> Hepoxilin A3-C  (cytosol)

49. Glutathione Peroxidase
   12-Hydroperoxyeicosa-5,8,10,14-tetraenoate <-> (5Z,9E,14Z)-(8xi,11R,12S)-11,12-epoxy-8-hydroxyicosa-5,9,14-trienoate  (extracellular space)

50. RE3520
   12-Hydroperoxyeicosa-5,8,10,14-tetraenoate <-> (5Z,9E,14Z)-(8xi,11R,12S)-11,12-epoxy-8-hydroxyicosa-5,9,14-trienoate  (mitochondria)

51. RE3521
   (5Z,9E,14Z)-(8xi,11R,12S)-11,12-epoxy-8-hydroxyicosa-5,9,14-trienoate + Reduced glutathione <-> Hepoxilin A3-C  (mitochondria)
   Genes: LOC100750691 or Gstz1 or Mgst1

52. RE3520
   12-Hydroperoxyeicosa-5,8,10,14-tetraenoate <-> (5Z,9E,14Z)-(8xi,11R,12S)-11,12-epoxy-8-hydroxyicosa-5,9,14-trienoate  (nucleus)

53. RE3521
   (5Z,9E,14Z)-(8xi,11R,12S)-11,12-epoxy-8-hydroxyicosa-5,9,14-trienoate + Reduced glutathione <-> Hepoxilin A3-C  (endoplasmic reticulum)
   Genes: Mgst1

54. RE3521
   (5Z,9E,14Z)-(8xi,11R,12S)-11,12-epoxy-8-hydroxyicosa-5,9,14-trienoate + Reduced glutathione <-> Hepoxilin A3-C  (peroxisome/glyoxysome)
   Genes: LOC100750691 or Mgst1

55. RE3522
   12-hydroxyeicosatetraenoate + H+ + NADPH + O2 -> 12,20-DiHETE + H2O + NADP+  (cytosol)

56. RE3522
   12-hydroxyeicosatetraenoate + H+ + NADPH + O2 -> 12,20-DiHETE + H2O + NADP+  (endoplasmic reticulum)
   Genes: (LOC100761725 or LOC100772743 or LOC100774306 or LOC100774306) and Por

57. Arachidonate 12-Lipoxygenase
   2 5(S)-HETE + O2 -> 2 Leukotriene B4(1-)  (cytosol)
   Genes: Alox5

58. Arachidonate 12-Lipoxygenase
   2 5(S)-HETE + O2 -> 2 Leukotriene B4(1-)  (mitochondria)

59. Carbonyl Reductase (NADPH)
   Leukotriene B4(1-) + NADP+ <-> 5-oxo-12(S)-hydroxy-eicosa-6E,8Z,10E,14Z-tetraenoate + H+ + NADPH  (mitochondria)

60. RE3525
   2 5(S)-HETE + O2 -> 2 Leukotriene B4(1-)  (nucleus)

61. Arachidonate 12-Lipoxygenase
   2 5(S)-HETE + O2 -> 2 Leukotriene B4(1-)  (endoplasmic reticulum)

62. RE3525
   2 5(S)-HETE + O2 -> 2 Leukotriene B4(1-)  (peroxisome/glyoxysome)

63. RE3470
   Leukotriene B4(1-) + NADP+ <-> 5-oxo-12(S)-hydroxy-eicosa-6E,8Z,10E,14Z-tetraenoate + H+ + NADPH  (peroxisome/glyoxysome)

64. RE3474
   5(S)-HETE + H+ + NADPH + O2 -> 20-hydroxy-5S-HETE + H2O + NADP+  (cytosol)

65. RE3474
   5(S)-HETE + H+ + NADPH + O2 -> 20-hydroxy-5S-HETE + H2O + NADP+  (endoplasmic reticulum)
   Genes: (LOC100761725 or LOC100774306) and Por

66. Arachidonate 5-Lipoxygenase
   2 5(S)-HETE + O2 -> 2 5,15-DiHETE  (cytosol)
   Genes: Alox15 or Alox15b or Ptgs2

67. RE3475
   2 5(S)-HETE + O2 -> 2 5,15-DiHETE  (nucleus)
   Genes: Alox15b

68. Carbonyl Reductase (NADPH)
   5(S)-HETE + NADP+ <-> 5-oxo-(6E,8Z,11Z,14Z)-eicosatetraenoic acid + H+ + NADPH  (cytosol)
   Genes: Chcr2 or 103163344 or LOC100752270 or Chcr1

69. Arachidonate 12-Lipoxygenase
   2 5-oxo-(6E,8Z,11Z,14Z)-eicosatetraenoic acid + O2 -> 2 5-oxo-12(S)-hydroxy-eicosa-6E,8Z,10E,14Z-tetraenoate  (cytosol)

70. Carbonyl Reductase (NADPH)
   5(S)-HETE + NADP+ <-> 5-oxo-(6E,8Z,11Z,14Z)-eicosatetraenoic acid + H+ + NADPH  (mitochondria)

71. Arachidonate 12-Lipoxygenase
   2 5-oxo-(6E,8Z,11Z,14Z)-eicosatetraenoic acid + O2 -> 2 5-oxo-12(S)-hydroxy-eicosa-6E,8Z,10E,14Z-tetraenoate  (mitochondria)

72. RE3476
   5(S)-HETE + NADP+ <-> 5-oxo-(6E,8Z,11Z,14Z)-eicosatetraenoic acid + H+ + NADPH  (peroxisome/glyoxysome)

73. RE3526
   2 5-oxo-(6E,8Z,11Z,14Z)-eicosatetraenoic acid + O2 -> 2 5-oxo-12(S)-hydroxy-eicosa-6E,8Z,10E,14Z-tetraenoate  (peroxisome/glyoxysome)